Pathway: coenzyme A biosynthesis
Organism: Edwardsiella ictaluri (strain 93-146)

Class: Cofactor biosynthesis

Sub-pathway: CoA from (R)-pantothenate
Step 4 of 5: Phosphopantetheine adenylyltransferase, gene coaD (NT01EI_0058), UniProt C5B9D9, EC 2.7.7.3
  (R)-4'-phosphopantetheine + ATP + H(+) = 3'-dephospho-CoA + diphosphate [RHEA:19801]
  Cofactors: Mg(2+)
  Location: Cytoplasm
  Evidence for the pathway: by sequence model
